Relations of Homo sapiens GPLD1 in HumanCyc, through Pathway Commons
The pairs below are inferred automatically from reactions and complexes. Any citations are for those, not for the pair itself.

GPLD1 catalyses a step that follows the step catalysed by PIGL.
GPLD1 catalyses a step that precedes the step catalysed by CDS1 [PMID 9115637]; CDS2 [PMID 9889000]; PCNA [PMID 9889000]; PLPP1; PLPP2; PLPP3; PLPP4 [PMID 17590538]; PLPPR2; PLPPR3; PLPPR4; PROKR2 [PMID 9889000]; TMEM230 [PMID 9889000].
GPLD1 controls consumption of 6-(alpha-D-glucosaminyl)-1-phosphatidyl-1D-myo-inositol zwitterion.
GPLD1 controls production of 1,2-diacyl-sn-glycerol 3-phosphate; 1D-myo-inositol 2-ammonio-2-deoxy-alpha-D-glucopyranoside.